One subsystem of OptFlux repository model iTO977, a genome-scale metabolic model of Saccharomyces cerevisiae S288C: 17 reactions and 9 genes.

- 4-methyl-2-oxopentanoate_C6H10O3 ⇌ 3-Methylbutanal_C5H10O + CO2_CO2 in the cytoplasm. 4-Methyl-2-oxopentanoate decarboxylase, encoded by ARO10 [YDR380W].
- 3-Methylbutanal_C5H10O + NADPH_C21H30N7O17P3 → NADP(+)_C21H28N7O17P3 + Isoamyl alcohol_C5H12O in the cytoplasm. aldehyde dehydrogenase (isoamyl alcohol, NADP), encoded by ADH6 [YMR318C] or ADH7 [YCR105W].
- acetyl-CoA_C23H38N7O17P3S + Isoamyl alcohol_C5H12O → isoamyl acetate_C7H14O2 + coenzyme A_C21H36N7O16P3S in the cytoplasm. Alcohol Acetyltransferase (isoamyl alcohol), encoded by ATF2 [YGR177C] or ATF1 [YOR377W].
- isoamyl acetate_C7H14O2 → Isoamyl alcohol_C5H12O + acetate_C2H4O2 in the cytoplasm. Isoamyl acetate-hydrolyzing esterase, encoded by IAH1 [YOR126C].
- isobutyl acetate_C6H12O2 ⇌ isobutyl alcohol_C4H10O + acetate_C2H4O2 in the cytoplasm. Isobutyl acetate-hydrolyzing esterase, encoded by IAH1 [YOR126C].
- Acetic ester_C4H8O2 ⇌ ethanol_C2H6O + acetate_C2H4O2 in the cytoplasm. Ethyl acetate-hydrolyzing esterase, encoded by IAH1 [YOR126C].
- ethanol_C2H6O + acetyl-CoA_C23H38N7O17P3S → coenzyme A_C21H36N7O16P3S + Acetic ester_C4H8O2 in the cytoplasm. Alcohol Acetyltransferase (ethanol), encoded by ATF2 [YGR177C] or ATF1 [YOR377W].
- isobutyl alcohol_C4H10O + acetyl-CoA_C23H38N7O17P3S → isobutyl acetate_C6H12O2 + coenzyme A_C21H36N7O16P3S in the cytoplasm. Alcohol Acetyltransferase (isobutyl alcohol), encoded by ATF2 [YGR177C] or ATF1 [YOR377W].
- NADP(+)_C21H28N7O17P3 + 2-methylpropanal_C4H8O → isobutyl alcohol_C4H10O + NADPH_C21H30N7O17P3 in the cytoplasm. aldehyde dehydrogenase (isobutyl alcohol, NADP), encoded by ADH6 [YMR318C] or ADH7 [YCR105W].
- Phenylacetaldehyde_C8H8O + NADPH_C21H30N7O17P3 → 2-phenylethanol_C8H10O + NADP(+)_C21H28N7O17P3 in the cytoplasm. aldehyde dehydrogenase (2-phenylethanol, NADP), encoded by ADH6 [YMR318C] or ADH7 [YCR105W].
- 2-phenylethanol_C8H10O + acetyl-CoA_C23H38N7O17P3S → Phenethyl acetate_C10H12O2 + coenzyme A_C21H36N7O16P3S in the cytoplasm. Alcohol Acetyltransferase (Phenylethanol alcohol), encoded by ATF1 [YOR377W].
- 2-methylbutyraldehyde_C5H10O + NADPH_C21H30N7O17P3 → 2-methyl-1-butanol_C5H12O + NADP(+)_C21H28N7O17P3 in the cytoplasm. aldehyde dehydrogenase (2-methylbutanol, NADP), encoded by (ADH6 [YMR318C] or ADH7 [YCR105W]) or YPR1 [YDR368W].
- 2-methyl-1-butanol_C5H12O + acetyl-CoA_C23H38N7O17P3S → 2-methylbutyl acetate_C7H14O2 + coenzyme A_C21H36N7O16P3S in the cytoplasm. Alcohol Acetyltransferase (2-methylbutanol), encoded by ATF2 [YGR177C] or ATF1 [YOR377W].
- phenylpyruvate_C9H8O3 ⇌ Phenylacetaldehyde_C8H8O + CO2_CO2 in the cytoplasm. Phenylpyruvate decarboxylase, encoded by ARO10 [YDR380W].
- (S)-3-Methyl-2-oxopentanoate_C6H10O3 ⇌ CO2_CO2 + 2-methylbutyraldehyde_C5H10O in the cytoplasm. 3-Methyl-2-oxopentanoate decarboxylase, encoded by ARO10 [YDR380W].
- 3-Carboxy-2-hydroxy-4-methylpentanoate_C7H12O5 + S-adenosyl-L-methionine_C15H22N6O5S → 3-isopropylmalate-methyl-ester_C8H14O5 + S-adenosyl-L-homocysteine_C14H20N6O5S in the cytoplasm. 3-Isopropylmalate 3-methyltransferase, encoded by TMT1 [YER175C].
- (S)-3-Methyl-2-oxopentanoate_C6H10O3 → CO2_CO2 + 2-methylbutyraldehyde_C5H10O in the cytoplasm. 3-Methyl-2-oxopentanoate decarboxylase, encoded by THI3 [YDL080C].

Subsystem: Complex Alcohol Metabolism